HrcA - Ralstonia
Ralstonia, RegPrecise 3

Biological process: Heat shock response
Effector: Heat shock
Regulator family: HrcA
Regulator type: Transcription factor
Regulation mode: repressor
Genomes: Cupriavidus taiwanensis (3 genes); Ralstonia eutropha JMP134 (3 genes); Ralstonia metallidurans CH34 (3 genes); Ralstonia solanacearum GMI1000 (3 genes); Ralstonia eutropha H16 (3 genes); Ralstonia pickettii 12J (3 genes)
Most common sites: TTAGCACTCGTCAGGGGGGAGTGCTAA, TTAGCACTCACCCGGCCAGAGTGCTAA, TTAGCACTCACCCGGCTTGAGTGCTAA, TTAGCACTCGCTGGGGGTGAGTGCTAA, TTAGCACTCGTCCGGTTCGAGTGCTAA, TTAGCACTCGCTGGGGGAGAGTGCTAA

Regulated gene orthologs, most conserved first:
- groS (Heat shock protein 60 family co-chaperone GroES): 6 of 6 genomes (RALTA_A0685, Reut_A2657, Rmet_0615, RSc0641, H16_A0705, Rpic_0578)
- groL (Heat shock protein 60 family chaperone GroEL): 6 of 6 genomes (RALTA_A0686, Reut_A2656, Rmet_0616, RSc0642, H16_A0706, Rpic_0579)
- rpoH (Heat shock response RNA polymerase sigma factor RpoH (Sigma 32)): 6 of 6 genomes (RALTA_A0299, Reut_A0325, Rmet_0272, RSc0374, H16_A0354, Rpic_0230)
